Pathway figure: Gene-pathway network of 26 DEGs
Paper: Comprehensive Bioinformatics Analysis of the Immune Mechanism of Dendritic Cells Against Measles Virus. Lili Jia, et al. Med Sci Monit. 2019;25:903-912. PMC6367888, F6
Possible Homo sapiens genes, matched automatically to the figure's text: CXCL10, GBP1, IL6, MX1, IFIT2, ISG15, OASL, IFIT3, RSAD2

Caption: Gene-pathway network of 26 DEGs. The change in expression of ISG15 could directly activate the type I interferon signaling pathway, and CXCL10 could directly activate the defense response to the virus signaling pathway.
